Pathway figure: The Arabidopsis Ethylene/Jasmonic Acid-NRT Signaling Module Coordinates Nitrate Reallocation and the Trade-Off between Growth and Environmental Adaptation
Paper: The Arabidopsis Ethylene/Jasmonic Acid-NRT Signaling Module Coordinates Nitrate Reallocation and the Trade-Off between Growth and Environmental Adaptation. Guo-Bin Zhang, et al. Plant Cell. 2014 Oct;26(10):3984-3998. PMC4247569, F10

Caption: A Simplified Model for the Interaction between / Signaling and Nitrate Reallocation to Mediate Plant Adaptation to the Environment.Stresses such as cadmium or salt induce the production of and , which further activates the and signaling pathways, respectively. EIN3/EIL1 acts to converge signals transduced by and cascades, and further transduces the signal down to ERFs, which induce NRT1.8 expression by binding to its promoter, or EIN3/EIL1 decodes signals via the pathway by binding to the promoter of NRT1.5 and suppresses its expression. The pathway also participates in the downregulation of NRT1.5 via COI1. The coordinated upregulation of NRT1.8 and downregulation of NRT1.5 fine-tunes nitrate reallocation to roots, which modulates the balance between stress tolerance and plant growth. Blue lines display the route for signals going through the signaling pathway, while red lines indicate those through the signaling pathway. Dashed lines indicate steps not shown or possible unidentified components. Gray dotted lines and question marks indicate alternative pathways/components that contribute, but to a much lesser extent, in the regulation of NRT1.5 and NRT1.8.
